Phospholipase C gamma signaling ( CD4 T cell receptor signaling )

Organism: Homo sapiens
Source: INOH (Pathway Commons 12) P14

Evidence (PubMed): 15343367

Steps in order:

Step 1: Phosphorylation reaction
Equation: Phospholipase C gamma1 -> Phospholipase C gamma1_pY {phosphorylated}
Takes place in: plasma membrane (extrinsic to internal side of plasma membrane)
Enzyme or catalyst: Itk
Where:
  Phospholipase C gamma1: any of PLCG1, PLCG2
  Phospholipase C gamma1_pY: any of PLCG1, PLCG2
  Itk: any of ITK
Evidence (PubMed): 11752630
Leads to: step 2

Step 2: Hydrolysis
Equation: PIP2 [plasma membrane (intrinsic to internal side of plasmamembrane)] -> IP3 [plasma membrane (extrinsic to internal side of plasma membrane)] + DAG [plasma membrane (intrinsic to internal side of plasmamembrane)]
Enzyme or catalyst: Phospholipase C gamma1_pY {phosphorylated} [plasma membrane (extrinsic to internal side of plasma membrane)]
Where:
  PIP2 = 1-phosphatidyl-1D-myo-inositol 4,5-bisphosphate
  IP3 = 1D-myo-inositol 1,4,5-trisphosphate
  DAG = diglyceride
Evidence (PubMed): 15343367, 15219998
Leads to: step 3

Step 3: Binding
Equation: IP3 receptor [integral component of endoplasmic reticulum membrane] + IP3 [plasma membrane (extrinsic to internal side of plasma membrane)] -> IP3:IP3 receptor {form 1} [endoplasmic reticulum]
Where:
  IP3 receptor (as a complex) = complex of 4 IP3 receptor
  IP3 receptor: any of ITPR1, ITPR3
  IP3:IP3 receptor {form 1} = complex of IP3 receptor, IP3
Evidence (PubMed): 11752597, 15343367, 12461567, 11672421, 15023366
Leads to: step 4

Step 4: Translocation
Equation: calcium ion [endoplasmic reticulum ( extrinsic to internal side of membrane )] -> calcium ion [cytosol]
Regulated by: IP3 receptor [integral component of endoplasmic reticulum membrane]
Where:
  calcium ion = calcium(II)
Evidence (PubMed): 11752597, 15343367, 12461567, 11672421

Genes (5): ITK, ITPR1, ITPR3, PLCG1, PLCG2